# peptidoglycan-associated lipoprotein
KEGG ortholog K03640
Symbol: pal

## Functional classification
  KEGG Orthology (KO) > Brite Hierarchies > Protein families: signaling and cellular processes > Transporters
  Transporters > Other transporters > Electrochemical potential-driven transporters

## Genes in model organisms
  Escherichia coli K-12 MG1655: pal
  Pseudomonas aeruginosa PAO1: oprL

## Cross-references
  COG: COG2885
  TC: 2.C.1.2

## References
  Godlewska R et al. Peptidoglycan-associated lipoprotein (Pal) of Gram-negative bacteria: function, structure, role in pathogenesis and potential application in immunoprophylaxis. FEMS Microbiol Lett 298:1-11 (2009) doi:10.1111/j.1574-6968.2009.01659.x
  Chen R and Henning U. Nucleotide sequence of the gene for the peptidoglycan-associated lipoprotein of Escherichia coli K12. Eur J Biochem 163:73-7 (1987) PMID:3545827
